Pathway: pyruvate fermentation to lactate
Organism: Streptococcus pneumoniae (strain Taiwan19F-14)

Class: Fermentation

Sub-pathway: (S)-lactate from pyruvate
Step 1 of 1: L-lactate dehydrogenase, gene ldh (SPT_1008), UniProt C1CR83, EC 1.1.1.27
  (S)-lactate + NAD(+) = pyruvate + NADH + H(+) [RHEA:23444]
  Regulation: Allosterically activated by fructose 1,6-bisphosphate (FBP).
  Location: Cytoplasm
  Function: Catalyzes the conversion of lactate to pyruvate.
  Evidence for the pathway: by sequence model
